MNXR204779: reaction in the MetaNetX namespace

Reaction: NADH + acetyl-CoA + 4,7,10,13-hexadecatetraenoylcoa + H(+) = CoA + 2,6,9,12,15-Octadecapentenoyl Coenzyme A + NAD(+) + H2O
Mass and charge balanced.

The same reaction in each source database:
- VMH FAOXC185C164m: Water + Nicotinamide adenine dinucleotide + Coenzyme A + 2,6,9,12,15-octadecapentenoylcoa => h + Nicotinamide adenine dinucleotide - reduced + Acetyl-CoA + 4,7,10,13-hexadecatetraenoylcoa
